# IolR regulon

Organism: Renibacterium salmoninarum ATCC 33209
Source: RegPrecise 3
Regulator type: Transcription factor
Size: 15 genes in 4 operons
Method: comparative genomics reconstruction; positions are relative to the first gene's start codon

Regulated operons:
Operon oxiA
  Site: AGAATGTCCTGACATACT at -53 (score 5.4)
  oxiA (RSal33209_3165): putative myo-inositol 2-dehydrogenase
Operon iolTA-iolTB-iolTC
  Site: AGTATGTCAGGACATTCT at -186 (score 5.4)
  iolTA (RSal33209_3164): Inositol ABC transport system sugar-binding protein
  iolTB (RSal33209_3163): Inositol ABC transport system permease protein
  iolTC (RSal33209_3162): Inositol ABC transport system ATP-binding protein
Operon iolR-iolB
  Site: ACCTTGTCCTGACAATAG at -67 (score 5)
  iolR (RSal33209_0367): Inositol utilization transcriptional regulator, GntR family
  iolB (RSal33209_0366): 5-deoxy-glucuronate isomerase (EC 5.3.1.-)
Operon RSal33209_0357-RSal33209_0358-RSal33209_0359-iolJ-iolD-iolD-iolE-iolE-iolG
  Sites: AATATGTCCTGACAAAGC at -19 (score 5); GCTTTGACAGGACATAAC at -3 (score 4.4)
  RSal33209_0357: 5-keto-2-deoxygluconokinase (EC 2.7.1.92)
  RSal33209_0358: 5-keto-2-deoxygluconokinase (EC 2.7.1.92)
  RSal33209_0359: 5-keto-2-deoxygluconokinase (EC 2.7.1.92)
  iolJ (RSal33209_0360): 5-keto-2-deoxy-D-gluconate-6 phosphate aldolase (EC 4.1.2.29)
  iolD (RSal33209_0361): Epi-inositol hydrolase (EC 3.7.1.-)
  iolD (RSal33209_0362): Epi-inositol hydrolase (EC 3.7.1.-)
  iolE (RSal33209_0363): Inosose dehydratase (EC 4.2.1.44)
  iolE (RSal33209_0364): Inosose dehydratase (EC 4.2.1.44)
  iolG (RSal33209_0365): Myo-inositol 2-dehydrogenase (EC 1.1.1.18)

Biological process: Inositol utilization
Regulator family: GntR/Others
Regulator locus tag: RSal33209_0367
Regulog: IolR - Micrococcineae
